An enzyme class
Reactions measured:
- ATP + Shikimate <-> ADP + Shikimate 3-phosphate

EC 2.7.1.71, shikimate kinase (SABIO-RK enzyme)
Other names: ATP:shikimate 3-phosphotransferase; shikimate kinase (phosphorylating); shikimate kinase II
Class: Transferases > Transferring phosphorous-containing groups > Phosphotransferases with an alcohol group as acceptor